MNXR193733: plant 3beta-hydroxysteroid-4alpha-carboxylate 3-dehydrogenase (decarboxylating)

Reaction: NADH (MNXM10) + isoavenastenone (MNXM1132779) + CO2 (MNXM13) = (24E)-4alpha-carboxy-stigmasta-7,24(241)-dien-3beta-ol (MNXM1132785) + NAD(+) (MNXM8)
Mass and charge balanced.
Compounds:
- NADH (MNXM10; chebi:57945), C21H27N7O14P2, charge -2, SMILES NC(=O)C1=CN([C@@H]2O[C@H](COP(=O)([O-])OP(=O)([O-])OC[C@H]3O[C@@H](N4C=NC5=C4N=CN=C5N)[C@H](O)[C@@H]3O)[C@@H](O)[C@H]2O)C=CC1
- isoavenastenone (MNXM1132779; metacycM:CPD-24183), C29H46O, charge 0, SMILES C/C=C(\CC[C@@H](C)[C@H]1CC[C@H]2C3=CC[C@H]4CC(=O)CC[C@]4(C)[C@H]3CC[C@]12C)C(C)C
- CO2 (MNXM13; chebi:16526), CO2, charge 0, SMILES O=C=O
- (24E)-4alpha-carboxy-stigmasta-7,24(241)-dien-3beta-ol (MNXM1132785; metacycM:CPD-24189), C30H47O3, charge -1, SMILES C/C=C(\CC[C@@H](C)[C@H]1CC[C@H]2C3=CC[C@H]4[C@H](C(=O)[O-])[C@@H](O)CC[C@]4(C)[C@H]3CC[C@]12C)C(C)C
- NAD(+) (MNXM8; chebi:57540), C21H26N7O14P2, charge -1, SMILES NC(=O)C1=CC=C[N+]([C@@H]2O[C@H](COP(=O)([O-])OP(=O)([O-])OC[C@H]3O[C@@H](N4C=NC5=C4N=CN=C5N)[C@H](O)[C@@H]3O)[C@@H](O)[C@H]2O)=C1
EC numbers: 1.1.1.418 (plant 3beta-hydroxysteroid-4alpha-carboxylate 3-dehydrogenase (decarboxylating))

The same reaction in each source database:
- MetaCyc RXN-22204: (24E)-4alpha-carboxy-stigmasta-7,24(241)-dien-3beta-ol + NAD+ => isoavenastenone + NADH + CO2
